Cyp24a1, cytochrome P450, family 24, subfamily a, polypeptide 1 (Rattus norvegicus)
============================================================

Lipid-related gene in the LIPID MAPS Proteome Database (LMP012490). Gene ID 25279. UniProt Q09128.

Synonyms: Cyp24; VITD12; 25-hydroxyvitaminD324-hydroxylase;
Alternate names: 1,25-dihydroxyvitamin D(3) 24-hydroxylase, mitochondrial; 24-OHase; 24R-Ohase; P450-CC24; cytochrome P450 24A1; cytochrome P450-CC24; vitamin D(3) 24-hydroxylase; cytochrome P450, subfamily 24; 25-hydroxyvitamin D3 24-hydroxylase; Cytochrom P450 (25-hydroxyvitamin D24-hydroxylase);
Map Location: 3q42
EC Number: 1.14.13.126
Summary: enzyme involved in vitamin D metabolism; linked to albuminuria, hyperlipidemia and atherosclerotic aorta lesions [RGD, Feb 2006]
Biophysicochemical Properties: Kinetic parameters: KM=2.8 uM for calcidiol ; pH dependence: Optimum pH is 7.7. ;
Catalytic Activity: Calcidiol + NADPH + O(2) = secalciferol + NADP(+) + H(2)O
Catalytic Activity: Calcitriol + NADPH + O(2) = calcitetrol + NADP(+) + H(2)O
Cofactor: Name=heme; Xref=ChEBI:CHEBI:30413; Evidence= ;
Function: Has a role in maintaining calcium homeostasis. Catalyzes the NADPH-dependent 24-hydroxylation of calcidiol (25- hydroxyvitamin D(3)) and calcitriol (1-alpha,25-dihydroxyvitamin D(3)). The enzyme can perform up to 6 rounds of hydroxylation of calcitriol leading to calcitroic acid.
Similarity: Belongs to the cytochrome P450 family
Subcellular Location: Mitochondrion.
KEGG pathways: Metabolic pathways; MicroRNAs in cancer; Steroid biosynthesis
Reactome pathways: Biological oxidations; Cytochrome P450 - arranged by substrate type; Metabolism; Metabolism of lipids and lipoproteins; Metabolism of steroid hormones and vitamin D; Phase 1 - Functionalization of compounds; Vitamin D (calciferol) metabolism; Vitamins
GO function: 1-alpha,25-dihydroxyvitamin D3 24-hydroxylase activity (TAS); 25-hydroxycholecalciferol-24-hydroxylase activity (IDA); heme binding (IEA); iron ion binding (IEA)
GO process: osteoblast differentiation (IEA); response to vitamin D (IEA); vitamin D catabolic process (TAS); vitamin D metabolic process (IDA)
GO component: mitochondrion (TAS)
Domains: Cyt_P450_E_CYP24A_mit; Cytochrome P450; Cytochrome P450, conserved site